Gibberellin biosynthesis II (early C-3 hydroxylation)

Organism: Oryza sativa
Source: Plant Reactome R-OSA-1119377; GO: gibberellin biosynthetic process (GO:0009686)

Parent pathway: Hormone signaling, transport, and metabolism

gibberellin biosynthesis II (early C-3 hydroxylation)
Developed by Gramene.org

Steps in order:

Reaction 1: GA12+alpha-ketoglutarate+O2->GA14+succinate+CO2
GA12 is converted into GA14 by enzymatic activity of an unknown gene product.
Inputs: GA12 + 2OG + O2
Outputs: GA14 + SUCCA + CO2
Location: cytosol
Where:
  GA12 = gibberellin A12
  2OG = 2-oxoglutarate(2-)
  GA14 = gibberellin A14
  SUCCA = succinate(2-)
Next: step 2

Reaction 2: GA14+O2+alpha-ketoglutarate->GA37+CO2+succinate
GA14 is converted into GA37 by enzymatic activity of gibberellin 20-oxidase.
Inputs: GA14 + O2 + 2OG
Outputs: GA37 + CO2 + SUCCA
Location: cytosol
Enzyme or catalyst: gibberellin 20-oxidase, 2-oxoglutarate-dependent dioxygenase activity (EC 1.14.11)
Where:
  GA37 = gibberellin A37
  gibberellin 20-oxidase = any of gibberellin 2-beta-dioxygenase 7 (LOC_OS07G01340.1) (GA2OX5), oxidoreductase (LOC_OS01G09300.1) (Os01g0188100)
Next: step 4

Reaction 3: GA15+alpha-ketoglutarate+O2->GA37+succinate+CO2
GA15 is converted into GA37 by enzymatic activity of an unknown gene product.
Inputs: GA15 + 2OG + O2
Outputs: GA37 + SUCCA + CO2
Location: cytosol
Where:
  GA15 = gibberellin A15 (diacid form)
Follows, from another pathway: GA12+O2+alpha-ketoglutarate->GA15+CO2+succinate (in Gibberellin biosynthesis I (non C-3, non C-13 hydroxylation))
Next: step 4
Leads on, in another pathway, to: GA12+O2+alpha-ketoglutarate->GA15+CO2+succinate (in Gibberellin biosynthesis I (non C-3, non C-13 hydroxylation))

Reaction 4: GA37+alpha-ketoglutarate+O2->GA36+succinate+CO2+H2O
GA37 is converted into GA36 by enzymatic activity of gibberellin 20-oxidase.
Inputs: GA37 + 2OG + O2
Outputs: GA36 + SUCCA + CO2 + H2O
Location: cytosol
Enzyme or catalyst: gibberellin 20-oxidase, 2-oxoglutarate-dependent dioxygenase activity (EC 1.14.11)
Where:
  GA36 = gibberellin A36
Next: step 5

Reaction 5: GA36+O2+alpha-ketoglutarate->GA4+succinate+CO2
GA36 is converted into GA4 by enzymatic activity of gibberellin 20-oxidase.
Inputs: GA36 + O2 + 2OG
Outputs: GA4 + SUCCA + CO2
Location: cytosol
Enzyme or catalyst: gibberellin 20-oxidase, 2-oxoglutarate-dependent dioxygenase activity (EC 1.14.11)
Where:
  GA4 = gibberellin A4

Participating genes (2): GA2OX5, Os01g0188100